ModelSEED biochemistry: EC  1.14.11

4 reactions.

rxn02157 | (Gibberellin-1),2-oxoglutarate:oxygen oxidoreductase (2beta-hydroxylating) | O2 + 2-Oxoglutarate + Gibberellin 1 => CO2 + Succinate + Gibberellin A8 | EC  1.14.11.13, 1.14.11.13; KEGG R03008; MetaCyc RXN-115; also called (2beta-hydroxylating); (Gibberellin-1),2-oxoglutarate:oxygen oxidoreductase; gibberellin 2beta-dioxygenase; gibberellin 2beta-hydroxylase
rxn21890 | gibberellin 2beta-hydroxylase | O2 + 2-Oxoglutarate + Gibberellin 1 => CO2 + Succinate + Gibberellin A8 | EC  1.14.11.13, 1.14.11.13; KEGG R03008; MetaCyc RXN-115; also called (2beta-hydroxylating); (Gibberellin-1),2-oxoglutarate:oxygen oxidoreductase; (Gibberellin-1),2-oxoglutarate:oxygen oxidoreductase (2beta-hydroxylating); (gibberellin-1),2-oxoglutarate:oxygen oxidoreductase (2beta-hydroxylating); obsolete duplicate of rxn02157
rxn02158 | (Gibberellin-20),2-oxoglutarate:oxygen oxidoreductase (3beta-hydroxylating) | O2 + 2-Oxoglutarate + Gibberellin 20 => CO2 + Succinate + Gibberellin 1 | EC  1.14.11.15, 1.14.11.15; KEGG R03009; MetaCyc RXN1F-170; also called (3beta-hydroxylating); (Gibberellin-20),2-oxoglutarate:oxygen oxidoreductase; (gibberrellin-20),2-oxoglutarate: oxygen oxidoreductase (3beta-hydroxylating); gibberellin 3beta-dioxygenase
rxn26515 | gibberellin 3beta-dioxygenase | O2 + 2-Oxoglutarate + Gibberellin 20 => CO2 + Succinate + Gibberellin 1 | EC  1.14.11.15, 1.14.11.15; KEGG R03009; MetaCyc RXN1F-170; also called (3beta-hydroxylating); (Gibberellin-20),2-oxoglutarate:oxygen oxidoreductase; (Gibberellin-20),2-oxoglutarate:oxygen oxidoreductase (3beta-hydroxylating); (gibberellin-20),2-oxoglutarate:oxygen oxidoreductase (3beta-hydroxylating); obsolete duplicate of rxn02158